Pathway figure: Zinc-mediated pathways by which external stimuli (such as systemic glucose, cytokines and zinc) may act on cellular function
Paper: TNF-α gene expression is increased following zinc supplementation in type 2 diabetes mellitus. Anna Chu, et al. Genes Nutr. 2015 Jan;10(1):440. PMC4235802, F4

Caption: Potential zinc-mediated pathways by which external stimuli (such as systemic glucose, cytokines and zinc) may act on cellular function. External stimuli such as systemic IL-6, glucose and extracellular zinc bind to respective receptors on the plasma membrane (1). This triggers intracellular signalling events (ERK 1/2, Akt and JAK/STAT pathways; 2), resulting in modulation of zinc transporters and MT gene expressions (3). Changes in intracellular zinc concentration can influence NF-κB activation (4) and subsequent expression of cytokines, such as TNF-α and IL-1β (5). Eventual cytokine secretions may be related to the expression of zinc transporters implicated in the secretory pathway (6)
